fgfr2 (ZFIN:ZDB-GENE-030323-1)
GO-CAM causal activity model. Organism: Danio rerio.

Annotated activities:
- fgfr2 has fibroblast growth factor binding [PMID 8622866]
- fgfr2 acts causally upstream of or within cilium assembly [PMID 21747958]
- fgfr2 acts causally upstream of or within determination of heart left/right asymmetry [PMID 21747958]
- fgfr2 acts causally upstream of or within digestive tract development [PMID 23484013]
- fgfr2 acts causally upstream of or within determination of pancreatic left/right asymmetry [PMID 21747958]
- fgfr2 acts causally upstream of or within regulation of hematopoietic stem cell differentiation [PMID 25429520]
- fgfr2 acts causally upstream of or within determination of left/right asymmetry in lateral mesoderm [PMID 21747958]
- fgfr2 acts causally upstream of or within cell proliferation in midbrain [PMID 23789101]
- fgfr2 acts causally upstream of or within midbrain development [PMID 23789101]
- fgfr2 acts causally upstream of or within determination of liver left/right asymmetry [PMID 21747958]